Complex: IL-15 receptor-IL-15 complex, high affinity
Species: Homo sapiens
Database: CORUM
Synonyms: IL2RB-IL2RG-IL15RA-IL15 complex, high affinity; IL-2Rbeta/gamma-IL15Ralpha receptor-IL-15 complex; Interleukin-2Rbeta/gamma-interleukin-15Ralpha receptor-interleukin-15 complex
Functions: immune response; cytokine-mediated signaling pathway; regulation of defense response; regulation of type II interferon production; interleukin-15-mediated signaling pathway; interleukin-15 receptor activity; regulation of T cell proliferation; response to interleukin-15
Drugs: Teceleukin and aldesleukin are recombinant interleukin-2 proteins which bind to the cytokine-specific alpha subunit of the IL2 receptor (IL2RA) inducing conformational changes so that the other subunits can bind to the receptor (PMID: 7693434; 18031103; 25736261). The binding of teceleukin and aldesleukin to IL2RB and IL2RG is only indirect. Daclizumab is a monoclonal antibody that specifically binds to the alpha chain of the IL-2 receptor (IL2RA; CD25) on activated T lymphocytes to block IL-2 signaling (PMID: 11147695). Binding of daclizumab to IL-2RB and IL-2RG is only indirect. Denileukin diftitox is a recombinant fusion protein of IL-2 combined with a diphtheria toxin fragment that targets the IL-2 receptor alpha chain (CD25; IL2RA) on malignant T cells (PMID: 21188096; 11707860; 28803489). Binding of denileukin diftitox to IL2RB and IL2RG is only indirect.
Cell line: YT-2C2 cells
Purification: coimmunoprecipitation; cross-linking study
Reference: PMID 10903799

Subunits (4):
- IL15RA (interleukin 15 receptor subunit alpha): Interleukin-15 receptor subunit alpha
- IL15 (interleukin 15): Interleukin-15
- IL2RB (interleukin 2 receptor subunit beta): Interleukin-2 receptor subunit beta
- IL2RG (interleukin 2 receptor subunit gamma): Cytokine receptor common subunit gamma
